Listeria monocytogenes 10403S: enzymatic reactions outside pathways, EC 4.1

Source: 10403s_RastCyc

Reactions:
- uroporphyrinogen-I <=> 4 H+ + coproporphyrinogen I + 4 CO2 (EC 4.1.1.37; RXN-10642)
   enzyme: Uroporphyrinogen III decarboxylase (EC 4.1.1.37), encoded by LMRG_01620
- L-threonine O-3-phosphate + H+ <=> (R)-1-amino-2-propanol O-2-phosphate + CO2 (EC 4.1.1.81; 4.1.1.81-RXN)
   enzyme: FIG000863: L-threonine 3-O-phosphate decarboxylase (EC 4.1.1.81), encoded by LMRG_00612
- oxalosuccinate + H+ <=> 2-oxoglutarate + CO2 (EC 4.1.1; RXN-8642)
   enzyme: FIG000600: Isocitrate dehydrogenase [NADP] (EC 1.1.1.42), encoded by LMRG_01401
- fructose-1-phosphate <=> dihydroxyacetone phosphate + D-glyceraldehyde (EC 4.1.2.13; RXN-8631)
   enzyme: FIG003514: Fructose-bisphosphate aldolase class II (EC 4.1.2.13) homolog, encoded by LMRG_02807, LMRG_00050
   enzyme: Fructose-bisphosphate aldolase class II, encoded by LMRG_01691
- DL-allothreonine <=> acetaldehyde + glycine (EC 4.1.2.5; RXN0-5234)
   enzyme: FIG000679: Low-specificity L-threonine aldolase (EC 4.1.2.5), encoded by LMRG_00002
- 7,8-dihydromonapterin <=> glycolaldehyde + 6-hydroxymethyl-7,8-dihydropterin (EC 4.1.2.25; RXN-10857)
   enzyme: FIG000373: Dihydroneopterin aldolase (EC 4.1.2.25), encoded by LMRG_02839
- a DNA cyclobutadipyrimidine <=> two adjacent pyrimidine nucleosides in DNA (EC 4.1.99.3; DEOXYRIBODIPYRIMIDINE-PHOTOLYASE-RXN)
   enzyme: Deoxyribodipyrimidine photolyase (EC 4.1.99.3), encoded by LMRG_00270
